Automatic matches of the figure's words to Homo sapiens gene names (unchecked): SHH, SMO, SUFU

Caption: (A) In the absence of Shh binding to Ptch, Ptch exerts an inhibitory action on Smo. Gli is associated with SUFU in the cytoplasm and is inactive. (B) When Shh binds to Ptch, Smo is activated and induces the migration of Gli into the nucleus with subsequent activation of the transcription of target genes. Main inhibitors of the Shh pathway are also shown.
Paper: Old Sonic Hedgehog, new tricks: a new paradigm in thoracic malignancies. Etienne Giroux Leprieur, et al. Oncotarget. 2018 Mar 6;9(18):14680-14691. PMC5865700, F1
Pathway figure: Shh signaling pathway
